Pathway figure: Scheme of the proposed pathways of Tryptophan
Paper: LC-MS/MS-Based Profiling of Tryptophan-Related Metabolites in Healthy Plant Foods. Sara Vitalini, et al. Molecules. 2020 Jan;25(2):311. PMC7024187, Figure 1
Automatic matches of the figure's words to Homo sapiens gene names (unchecked): TYRP1, ASMT, AANAT

Caption: Scheme of the proposed pathways of Tryptophan. Tryptophan can be metabolized along the Kynurenine pathway along three different branches to Anthranilic acid, 3-OH Kynurenine, and Kynurenic acid, depending to the enzymatic repertoire of the cells. Tryptophan can also be metabolized along the Melatonin pathway through the synthesis of 5-OH Tryptamine (Serotonin) and by using preferentially different enzymes depending on the cellular repertoire.
